One subsystem of OptFlux repository model iCyh755, a genome-scale metabolic model of an organism that the file does not name: 1 reaction and 5 genes.
The model file names no subsystems; reactions are grouped by the subsystem or pathway that their identifiers have in BiGG, VMH, KEGG or MetaCyc, so a group may be only a fragment of its pathway.

1. Hydrogen:NAD+ oxidoreductase, EC 1.12.1.2
   NAD + H2 -> NADH + H+  (cytosol)
   Genes: (Cyan8802_0093 and Cyan8802_0092) and Cyan8802_0094 and Cyan8802_0096 and Cyan8802_0095

Subsystem: hydrogen oxidation II (aerobic, NAD)